Formaldehyde degradation in Methylococcus capsulatus (strain ATCC 33009 / NCIMB 11132 / Bath)

Class: One-carbon metabolism

Sub-pathway: formate from formaldehyde (H(4)MPT route)
Step 3 of 5: Methenyltetrahydromethanopterin cyclohydrolase, gene mch (MCA2863), UniProt Q9RPW8, EC 3.5.4.27
  5,10-methenyl-5,6,7,8-tetrahydromethanopterin + H2O = N(5)-formyl-5,6,7,8-tetrahydromethanopterin + H(+) [RHEA:19053]
  Location: Cytoplasm
Step 4 of 5: Formylmethanofuran--tetrahydromethanopterin formyltransferase, gene ffsA (MCA2858), UniProt Q9ADT1, EC 2.3.1.101
  N-formylmethanofuran + 5,6,7,8-tetrahydromethanopterin + H(+) = N(5)-formyl-5,6,7,8-tetrahydromethanopterin + methanofuran [RHEA:18061]
  Location: Cytoplasm
  Function: Catalyzes the transfer of a formyl group from 5-formyl tetrahydromethanopterin (5-formyl-H(4)MPT) to methanofuran (MFR) to produce formylmethanofuran (formyl-MFR) and tetrahydromethanopterin (H(4)MPT).
  Evidence for the pathway: by sequence model
